5,6-dihydrouridine(17) in tRNA (cpd42477) in ModelSEED biochemistry

Consumed in:
- NADP + 5,6-dihydrouridine(17) in tRNA <=> NADPH + H+ + uridine(17) in tRNA (rxn53485)
- NAD + 5,6-dihydrouridine(17) in tRNA <=> NADH + H+ + uridine(17) in tRNA (rxn53486)